Curated chemical-gene interactions, Comparative Toxicogenomics Database
Organism: organism not stated

The compound results in decreased activity of protein:
- HNMT (PMID 9050021)

Compound: metoprine (MeSH C006308)
